An enzyme

Reaction:
- formyl-L-methionyl peptide + H2O = formate + methionyl peptide

Reactions in KEGG:
- N-Formyl-L-methionylaminoacyl-tRNA + H2O <=> Formate + L-Methionylaminoacyl-tRNA (R04268)
- Formyl-L-methionyl peptide + H2O <=> Methionyl peptide + Formate (R05635)

Substrates:
- formyl-L-methionyl peptide; H2O

Products:
- formate; methionyl peptide

The enzyme described above: peptide deformylase
EC 3.5.1.88
Class: Hydrolases > Acting on carbon-nitrogen bonds, other than peptide bonds > In linear amides
Systematic name: formyl-L-methionyl peptide amidohydrolase
Also called: N-formylmethionylaminoacyl-tRNA deformylase

Comment:
- Requires iron(II). Also requires at least a dipeptide for an efficient rate of reaction. N-terminal L-methionine is a prerequisite for activity but the enzyme has broad specificity at other positions. Differs in substrate specifity from EC 3.5.1.31 (formylmethionine deformylase).

Orthologs:
- peptide deformylase (PDF, def, K01462): human PDF; Arabidopsis PDF1A, PDF1B; E. coli def

History:
- EC 3.5.1.88 created 2001

References:
- Adams JM. On the release of the formyl group from nascent protein. J Mol Biol 33:571-89 (1968) PMID:4973445
- Mazel D et al. Genetic characterization of polypeptide deformylase, a distinctive enzyme of eubacterial translation. EMBO J 13:914-23 (1994) PMID:8112305
- Chan MK et al. Crystal structure of the Escherichia coli peptide deformylase. Biochemistry 36:13904-9 (1997) PMID:9374869
- Becker A et al. Structure of peptide deformylase and identification of the substrate binding site. J Biol Chem 273:11413-6 (1998) PMID:9565550
- Becker A et al. Iron center, substrate recognition and mechanism of peptide deformylase. Nat Struct Biol 5:1053-8 (1998) PMID:9846875
- Rajagopalan PTR et al. Peptide deformylase: a new type of mononuclear iron protein. J Am Chem Soc 119:12418-12419 (1997)
- Groche D et al. Isolation and crystallization of functionally competent Escherichia coli peptide deformylase forms containing either iron or nickel in the active site. Biochem Biophys Res Commun 246:342-6 (1998) PMID:9610360
- Rajagopalan PT et al. Characterization of cobalt(II)-substituted peptide deformylase: function of the metal ion and the catalytic residue Glu-133. Biochemistry 39:779-90 (2000) PMID:10651644
- Hu YJ et al. Determination of substrate specificity for peptide deformylase through the screening of a combinatorial peptide library. Biochemistry 38:643-50 (1999) PMID:9888804
- Ragusa S et al. Substrate recognition and selectivity of peptide deformylase. Similarities and differences with metzincins and thermolysin. J Mol Biol 289:1445-57 (1999) PMID:10373378
- Giglione C et al. Peptide deformylase as a target for new generation, broad spectrum antimicrobial agents. Mol Microbiol 36:1197-205 (2000) PMID:10931273
- Pei D. Peptide deformylase: a target for novel antibiotics? Expert Opin Ther Targets 5:23-40 (2001) PMID:15992166
